# PAK
Type: protein family
Organism: Homo sapiens
Identifier: SIGNOR-PF13
Members: PAK1, PAK2

Curated causal relations that act on it:
1. CDC42 (Cell division control protein 42 homolog) up-regulates the activity of PAK (protein family) by binding.
  Evidence (PMID 8107774; Mus musculus, brain): A new brain serine/threonine protein kinase may be a target for the p21ras-related proteins Cdc42 and Rac1. The kinase sequence is related to that of the yeast protein STE20, implicated in pheromone-response pathways.
2. RAC1 (Ras-related C3 botulinum toxin substrate 1) up-regulates the activity of PAK (protein family) by binding.
  Evidence (PMID 8107774; Mus musculus, brain): A new brain serine/threonine protein kinase may be a target for the p21ras-related proteins Cdc42 and Rac1. The kinase sequence is related to that of the yeast protein STE20, implicated in pheromone-response pathways.
3. PPM1F (Protein phosphatase 1F) down-regulates PAK (protein family) by dephosphorylation.
  Evidence (PMID 20016286; Homo sapiens, breast cancer cell, MCF-7 cell; inferred from 70% of family members): Pop x2, a pp 2c serine/threonine phosphatase, is known to dephosphorylate pak and downregulate its activity.